microRNA: hsa-miR-3129-5p
Species: Homo sapiens
Database: miRTarBase
Content: experimentally tested microRNA to target interactions; genes are those of the organism named

Repressed targets with strong evidence (1):
- MTOR (mechanistic target of rapamycin kinase): Luciferase reporter assay, Western blotting, qRT-PCR; PMID 33336524

Weak evidence from HITS-CLIP, PMID 19536157 (2):
FXN, PHF8

Weak evidence from HITS-CLIP, PMID 23313552 (3):
CNEP1R1, CCDC80, SLC30A6

Weak evidence from HITS-CLIP, PMID 23824327 (7):
E2F2, FMC1-LUC7L2, LUC7L2, OCIAD2, PRECSIT, VTA1, ZNF384

Weak evidence from PAR-CLIP, HITS-CLIP, PMID 21572407 (1):
FGF2

Weak evidence from PAR-CLIP, PMID 20371350 (7):
- ATF7IP (activating transcription factor 7 interacting protein)
- DDIT4 (DNA damage inducible transcript 4)
- EFHD2 (EF-hand domain family member D2)
- PEDS1 (plasmanylethanolamine desaturase 1)
- PEDS1-UBE2V1 (PEDS1-UBE2V1 readthrough)
- QKI (QKI, KH domain containing RNA binding)
- UBE2V1 (ubiquitin conjugating enzyme E2 V1)

Weak evidence from PAR-CLIP, PMID 21572407 (12):
- VPS33A (VPS33A core subunit of CORVET and HOPS complexes)
- TMEM161B (transmembrane protein 161B)
- TSPAN3 (tetraspanin 3)
- RBM43 (RNA binding motif protein 43)
- ZNF585B (zinc finger protein 585B)
- CDK17 (cyclin dependent kinase 17)
- FICD (FIC domain protein adenylyltransferase)
- GOLIM4 (golgi integral membrane protein 4)
- BLOC1S6 (biogenesis of lysosomal organelles complex 1 subunit 6)
- CEP55 (centrosomal protein 55)
- STC2 (stanniocalcin 2)
- CSNK1A1 (casein kinase 1 alpha 1)

Weak evidence from PAR-CLIP, PMID 22012620 (5):
- GFPT2 (glutamine--fructose-6-phosphate transaminase 2)
- HSD17B12 (hydroxysteroid 17-beta dehydrogenase 12)
- TMEM18 (transmembrane protein 18)
- TAF1D (TATA-box binding protein associated factor, RNA polymerase I subunit D)
- ETNK1 (ethanolamine kinase 1)

Weak evidence from PAR-CLIP, PMID 22100165 (4):
- COL4A5 (collagen type IV alpha 5 chain)
- ARL15 (ARF like GTPase 15)
- CCDC59 (coiled-coil domain containing 59)
- SOD2 (superoxide dismutase 2)

Weak evidence from PAR-CLIP, PMID 22291592 (4):
KMT2A UNC5C ID2 RGS17

Weak evidence from PAR-CLIP, PMID 23446348 (1):
- CREBZF (CREB/ATF bZIP transcription factor)

Weak evidence from PAR-CLIP, PMID 23592263 (21):
PKM, RGMB, LIN54, MCOLN2, MTRF1L, UCK2, SGPL1, COX10, PNRC1, TAB2, ZXDB, NACC1, WNK2, HLA-B, FOXK2, CSRP2, TMED5, MAP3K4, PAQR5, NKAPD1, GNAS

Weak evidence from PAR-CLIP, PMID 24398324 (1):
- GGA3 (golgi associated, gamma adaptin ear containing, ARF binding protein 3)

Weak evidence from PAR-CLIP, PMID 26701625 (2):
- DDX39B (DExD-box helicase 39B)
- FKBP14 (FKBP prolyl isomerase 14)

Weak evidence from PAR-CLIP, PMID 27292025 (9):
- SYNGR2 (synaptogyrin 2)
- SMYD4 (SET and MYND domain containing 4)
- MCCC2 (methylcrotonyl-CoA carboxylase subunit 2)
- ACER2 (alkaline ceramidase 2)
- WDR17 (WD repeat domain 17)
- ZDHHC24 (zDHHC palmitoyltransferase 24)
- NOL10 (nucleolar protein 10)
- MLF2 (myeloid leukemia factor 2)
- ZNF106 (zinc finger protein 106)
